# (Gal)3 (GalNAc)1 (GlcNAc)2 (LFuc)1 (S)1
KEGG glycan G05269

Properties
Mass: 1340.2
Composition: (Gal)3 (GalNAc)1 (GlcNAc)2 (LFuc)1 (S)1

Cross-references
CCSD
GlyTouCan: G15205YC
JCGGDB: JCGG-STR011535
